Organism: Bos taurus (Bovine)

Sub-pathway: (S)-3-hydroxy-3-methylglutaryl-CoA from 3-isovaleryl-CoA
Step 1 of 3: Isovaleryl-CoA dehydrogenase, mitochondrial, gene IVD, UniProt Q3SZI8, EC 1.3.8.4, 1.3.8.1
  3-methylbutanoyl-CoA + oxidized [electron-transfer flavoprotein] + H(+) = 3-methylbut-2-enoyl-CoA + reduced [electron-transfer flavoprotein] [RHEA:12276]
  a short-chain 2,3-saturated fatty acyl-CoA + oxidized [electron-transfer flavoprotein] + H(+) => a short-chain (2E)-enoyl-CoA + reduced [electron-transfer flavoprotein] [RHEA:47196]
  butanoyl-CoA + oxidized [electron-transfer flavoprotein] + H(+) => (2E)-butenoyl-CoA + reduced [electron-transfer flavoprotein] [RHEA:24004]
  pentanoyl-CoA + oxidized [electron-transfer flavoprotein] + H(+) => (2E)-pentenoyl-CoA + reduced [electron-transfer flavoprotein] [RHEA:43456]
  hexanoyl-CoA + oxidized [electron-transfer flavoprotein] + H(+) => (2E)-hexenoyl-CoA + reduced [electron-transfer flavoprotein] [RHEA:43464]
  Cofactors: FAD
  Location: Mitochondrion matrix

Pathway: L-leucine degradation (amino-acid degradation) in Bos taurus (Bovine).
